SWC5 (SGD:S000000435)
Organism: Saccharomyces cerevisiae S288C
Type: Gene Ontology causal activity model

Annotated activities:
- SWC5 acts in chromatin remodeling [direct assay: PMID 14645854]
- SWC5 has no recorded molecular function [no data found: GO_REF:0000015]
Other statements:
- SWC5 (located in cytosol) [direct assay: PMID 22932476]
- SWC5 (located in nucleus) [direct assay: PMID 22932476]
- SWC5 (part of Swr1 complex) [direct assay: PMID 14690608]